IL27+EBI3
Organism: Homo sapiens

Receptors in cell-cell communication lists:
- IL27RA+IL6ST: listed by CellChatDB v2; IL12 signalling; secreted signaling; PMID 25861977